Caption: Genes transcript abundance of reconstructed carbon fixation pathway in Chlorella PY-ZU1 cells cultivated with 15% CO2 gas versus air. Black dotted box indicated CO2 transfer process (CO2 concentrating mechanism), and red dotted box indicated Calvin cycle. Key enzymes of Calvin cycle are shown in boxes as enzyme commission (EC) numbers. Red box indicated an up-regulation, and black box indicated no significant changes
Paper: Transcriptome and key genes expression related to carbon fixation pathways in Chlorella PY-ZU1 cells and their growth under high concentrations of CO2. Yun Huang, et al. Biotechnol Biofuels. 2017;10:181. PMC5505034, F2
Pathway figure: Genes transcript abundance of reconstructed carbon fixation pathway in Chlorella PY-ZU1 cells cultivated with 15% CO2 gas versus air
